Pathway: L-proline biosynthesis
Organism: Leuconostoc citreum (strain KM20)

Class: Amino-acid biosynthesis

Sub-pathway: L-glutamate 5-semialdehyde from L-glutamate
Step 2 of 2: Gamma-glutamyl phosphate reductase, gene proA (LCK_00287), UniProt B1MX68, EC 1.2.1.41
  L-glutamate 5-semialdehyde + phosphate + NADP(+) = L-glutamyl 5-phosphate + NADPH + H(+) [RHEA:19541]
  Location: Cytoplasm
  Evidence for the pathway: by sequence model
